MNXR159354: 2-lysophosphatidylethanolamine O-acyl transferase (22:6(4Z,7Z,10Z,13Z,16Z,19Z)/16:1(9Z))

Reaction: 1-22:6(4Z,7Z,10Z,13Z,16Z,19Z)-2-lysophosphatidylethanolamine (MNXM1091658) + (9Z)-hexadecenoyl-CoA (MNXM1364251) = Phosphatidylethanolamine(22:6(4Z,7Z,10Z,13Z,16Z,19Z)/16:1(9Z)) (MNXM1093913) + CoA (MNXM727276)
Not balanced or not checked.
Compounds:
- 1-22:6(4Z,7Z,10Z,13Z,16Z,19Z)-2-lysophosphatidylethanolamine (MNXM1091658; biggM:1agpe226)
- (9Z)-hexadecenoyl-CoA (MNXM1364251; chebi:61540), C37H60N7O17P3S, charge -4, SMILES CCCCCC/C=C\CCCCCCCC(=O)SCCNC(=O)CCNC(=O)[C@H](O)C(C)(C)COP(=O)([O-])OP(=O)([O-])OC[C@H]1O[C@@H](N2C=NC3=C2N=CN=C3N)[C@H](O)[C@@H]1OP(=O)([O-])[O-]
- Phosphatidylethanolamine(22:6(4Z,7Z,10Z,13Z,16Z,19Z)/16:1(9Z)) (MNXM1093913; biggM:pe226n31619Z)
- CoA (MNXM727276; chebi:57287), C21H32N7O16P3S, charge -4, SMILES CC(C)(COP(=O)([O-])OP(=O)([O-])OC[C@H]1O[C@@H](N2C=NC3=C2N=CN=C3N)[C@H](O)[C@@H]1OP(=O)([O-])[O-])[C@@H](O)C(=O)NCCC(=O)NCCS

The same reaction in each source database:
- BiGG LPEAT_DHA_HDE_sn2_c (2-lysophosphatidylethanolamine O-acyl transferase (22:6(4Z,7Z,10Z,13Z,16Z,19Z)/16:1(9Z))): Coenzyme A + Phosphatidylethanolamine(22:6(4Z,7Z,10Z,13Z,16Z,19Z)/16:1(9Z)) = Hexadecenoyl-CoA (n-C16:1CoA) + 1-22:6(4Z,7Z,10Z,13Z,16Z,19Z)-2-lysophosphatidylethanolamine
